A drug

Properties:
* Formula: C6528H10050N1736O2026S47
* Exact mass: 146682.3624
* Mol weight: 146773.20
* Type: Peptide Bispecific antibody
* Sequence: (A chain) QVQLVESGGG VVQPGRSLRL SCAASGFTFS SYGMHWVRQA PGKGLEWVAV IWYDGSNKYY ADSVKGRFTI SRDNSKNTLY LQMNSLRAED TAVYYCARDP RGATLYYYYY GMDVWGQGTT VTVSSASTKG PSVCPLAPSS KSTSGGTAAL GCLVKDYFPE PVTVSWNSGA LTSGVHTFPA VLQSSGLYSL SSVVTVPSSS LGTQTYICNV NHKPSNTKVD KRVEPKSVDK THTCPPCPAP EFEGGPSVFL FPPKPKDTLM ISRTPEVTCV VVDVSHEDPE VKFNWYVDGV EVHNAKTKPR EEQYNSTYRV VSVLTVLHQD WLNGKEYKCK VSNKALPASI EKTISKAKGQ PREPQVYTLP PCREEMTKNQ VSLWCLVKGF YPSDIAVEWE SNGQPENNYK TTPPVLDSDG SFFLYSKLTV DKSRWQQGNV FSCSVMHEAL HNHYTQKSLS LSPGK (B chain) EVQLVESGGG LVQPGGSLRL SCAASGFTFS DYGMHWVRQA PGKGLEWVAY ISSGSYTIYS ADSVKGRFTI SRDNAKNSLY LQMNSLRAED TAVYYCARRA PNSFYEYYFD YWGQGTTVTV SSASTKGPSV FPLAPSSKST SGGTAALGCL VKDYFPEPVT VSWNSGALTS GVHTFPAVLQ SSGLYSLSSV VTVPSSSLGT QTYICNVNHK PSNTKVDKRV EPKSCDKTHT CPPCPAPEFE GGPSVFLFPP KPKDTLMISR TPEVTCVVVD VSHEDPEVKF NWYVDGVEVH NAKTKPREEQ YNSTYRVVSV LTVLHQDWLN GKEYKCKVSN KALPASIEKT ISKAKGQPRE PQVCTLPPSR EEMTKNQVSL SCAVKGFYPS DIAVEWESNG QPENNYKTTP PVLDSDGSFF LVSKLTVDKS RWQQGNVFSC SVMHEALHNH YTQKSLSLSP GK (C chain) QIVLTQSPAT LSLSPGERAT LSCSASSKHT NLYWSRHMYW YQQKPGQAPR LLIYLTSNRA TGIPARFSGS GSGTDFTLTI SSLEPEDFAV YYCQQWSSNP FTFGQGTKLE IKRTVAAPSV FIFPPSDEQL KSGTASVVCL LNNFYPREAK VQWKVDNALQ SGNSQESVTE QDSKDSTYSL SSTLTLSKAD YEKHKVYACE VTHQGLSSPV TKSFNRGEC (D chain) DIQMTQSPSS LSASVGDRVT ITCRASQSIN SYLDWYQQKP GKAPKLLIYA ASSLQSGVPS RFSGSGSGTD FTLTISSLQP EDFATYYCQQ YYSTPFTFGP GTKVEIKGQP KAAPSVTLFP PCSEELQANK ATLVCLISDF YPGAVTVAWK ADSSPVKAGV ETTTPSKQSN NKYAASSYLS LTPEQWKSHR SYSCQVTHEG STVEKTVAPT EVS (Disulfide bridge: A22-A96, A134-D122, A152-A208, A234-B231, A237-B234, A269-A329, A362-A354, A375-A433, B22-B96, B149-B205, B225-C219, B266-B326, B372-B430, C23-C93, C139-C199, D23-D88 D135-D194)

Efficacy:
* Antineoplastic, Immune checkpoint inhibitor

Targets:
* CTLA4 (CD152)
* PDCD1 (PD1, CD279)

Pathways of the targets:
* Cell adhesion molecules (hsa04514)
* T cell receptor signaling pathway (hsa04660)
* PD-L1 expression and PD-1 checkpoint pathway in cancer (hsa05235)

Class:
* Antineoplastic
* DG02938  Immune checkpoint inhibitor

This drug is Volrustomig (USAN).
KEGG drug D12347

Classification:
* Drug groups > Antineoplastic > DG02938  Immune checkpoint inhibitor
* Target-based classification of drugs > Cell surface molecules and ligands > Other cell surface molecules > Immune checkpoints > CTLA4 (CD152)
* Target-based classification of drugs > Cell surface molecules and ligands > Other cell surface molecules > Immune checkpoints > PDCD1 (PD1, CD279)

Cross-references:
* CAS: 2407760-40-9
* PubChem: 497620760
